# TPP regulon

Organism: Shewanella baltica OS155
Source: RegPrecise 3
Regulator type: RNA regulatory element
Size: 4 genes in 1 operons
Method: comparative genomics reconstruction; positions are relative to the first gene's start codon

Regulated operons:
- omp_thi-ykoF-pnuT-thiK. Element: GCGTCGCCAAGGGGT... at -179 (score 72.2). Genes: omp_thi (Sbal_1802): predicted thiamin-specific outer membrane transporter, TonB-dependent; ykoF (Sbal_1803): Thiamin/hydroxymethyl pyrimidine-binding YkoF, putative; pnuT (Sbal_1804): Predicted thiamin transporter PnuT; thiK (Sbal_1805): predicted thiamine kinase, aminoglycoside phosphotransferase family.

Biological process: Thiamine biosynthesis
Effector: Thiamine pyrophosphate
Regulator family: RF00059
Regulog: TPP - Shewanellaceae
